MetaCyc pathway class: 2,3-Butanediol Degradation

ModelSEED biochemistry holds 3 reactions in this class.

Broader classes: Butanediol Biosynthesis; Alcohol Degradation; Fermentation to Alcohols; ; Generation of Precursor Metabolite and Energy; Degradation/Utilization/Assimilation

Pathways whose reactions all fall in this class (4):
- (R,R)-butanediol biosynthesis (2 reactions)
- (R,R)-butanediol degradation (2 reactions)
- (S,S)-butanediol biosynthesis (1 reactions)
- (S,S)-butanediol degradation (1 reactions)